2-adamantanone (cpd24785) in ModelSEED biochemistry

formula C10H14O, charge 0, mass 150.0; SMILES O=C1C2CC3CC(C2)CC1C3; InChIKey IYKFYARMMIESOX-UHFFFAOYSA-N

Synonyms: 2-adamantone; 2-oxoadamantane; adamantanone

MetaCyc CPD-743

Consumed in:
- NADH + O2 + H+ + 2-adamantanone => H2O + NAD + 5-hydroxyadamantan-2-one (rxn20720, EC 1.14.-.-)
- NADH + O2 + H+ + 2-adamantanone => H2O + NAD + 4-oxahomoadamantan-5-one (rxn20722, EC 1.14.13.-)
- O2 + 2 H+ + 2-adamantanone + 2 Reduced-Putidaredoxins <=> H2O + 5-hydroxyadamantan-2-one + 2 Oxidized-Putidaredoxins (rxn41773)
- O2 + FMNH2 + 2-adamantanone => H2O + FMN + 4-oxahomoadamantan-5-one (rxn44711)